# YIP1
Organism: Homo sapiens
Source: UniProt family, family

Members (7):
- YIPF1, YIPF2, YIPF3, YIPF4, YIPF5, YIPF6, YIPF7